microRNA: rno-miR-338-3p
Species: Rattus norvegicus
Database: miRTarBase
Content: experimentally tested microRNA to target interactions; genes are those of the organism named

Repressed targets with strong evidence (2):
- Cox4i1 (cytochrome c oxidase subunit 4i1): Luciferase reporter assay, qRT-PCR, Western blot (site CUCCCUCCCUCCCUCAGCAUGCUGGA); PMID 19020050
- Cdk4 (cyclin-dependent kinase 4): Luciferase reporter assay, qRT-PCR, Western blot; PMID 28095789
